Organism: Homo sapiens
Source: MitoCarta3.0 (Rath et al. 2021, PMID:33174596)

Members (359):
ABCB10, ABCB7, ABCB8, AC104461.1, ACAD11, ACAD9, ACADL, ACADVL, ACOT9, ACSS1, ADCK2, AFG1L, AFG3L2, AGK, AIFM1, AIFM3, ALDH6A1, ANTKMT, APOO, APOOL, ATAD3A, ATAD3B, ATP5F1A, ATP5F1B, ATP5F1C,
ATP5F1D, ATP5F1E, ATP5MC1, ATP5MC2, ATP5MC3, ATP5ME, ATP5MF, ATP5MG, ATP5MJ, ATP5MK, ATP5PB, ATP5PD, ATP5PF, ATP5PO, ATPSCKMT, BCKDHA, BCKDHB, BCO2, BCS1L, BDH1, CCDC51, CCDC90B, CHCHD1, CHCHD3, CHCHD6,
CHDH, CHPT1, CKMT1A, CKMT1B, CKMT2, COA1, COA3, COA8, COQ10A, COQ10B, COQ2, COQ3, COQ4, COQ5, COQ6, COQ7, COQ8A, COQ8B, COQ9, COX10, COX11, COX14, COX15, COX16, COX18,
COX20, COX4I1, COX4I2, COX5A, COX5B, COX6A1, COX6A2, COX6B1, COX6B2, COX6C, COX7A1, COX7A2, COX7A2L, COX7B, COX7B2, COX7C, COX8A, COX8C, COXFA4, CPOX, CPT2, CRAT, CRLS1, CYC1, CYP11A1,
CYP11B1, CYP11B2, CYP24A1, CYP27A1, CYP27B1, DELE1, DHODH, DHRS1, DMAC1, DMAC2, DMAC2L, DNAJC15, DNAJC19, DNAJC30, ECSIT, EFHD1, ETFDH, EXOG, FAM162A, FASTK, FDPS, FECH, FOXRED1, GHITM, GLS,
GOT2, GPD2, GPX4, HADHA, HADHB, HIGD1A, HIGD2A, HTRA2, IMMP1L, IMMP2L, IMMT, L2HGDH, LDHD, LETM1, LETM2, MCU, MCUB, MCUR1, MICOS10, MICOS13, MICU1, MICU2, MICU3, MIMS1, MIMS2,
MPC1, MPC1L, MPC2, MPST, MPV17, MPV17L, MPV17L2, MRS2, MT-ATP6, MT-ATP8, MT-CO1, MT-CO2, MT-CO3, MT-CYB, MT-ND1, MT-ND2, MT-ND3, MT-ND4, MT-ND4L, MT-ND5, MT-ND6, NAXD, NDUFA1, NDUFA10, NDUFA11,
NDUFA12, NDUFA13, NDUFA2, NDUFA3, NDUFA5, NDUFA6, NDUFA7, NDUFA8, NDUFA9, NDUFAB1, NDUFAF1, NDUFAF2, NDUFAF3, NDUFAF4, NDUFAF5, NDUFAF6, NDUFAF7, NDUFB1, NDUFB10, NDUFB11, NDUFB2, NDUFB3, NDUFB4, NDUFB5, NDUFB6,
NDUFB7, NDUFB8, NDUFB9, NDUFC1, NDUFC2, NDUFS1, NDUFS2, NDUFS3, NDUFS4, NDUFS5, NDUFS6, NDUFS7, NDUFS8, NDUFV1, NDUFV2, NDUFV3, NME4, NNT, NOA1, OMA1, OPA1, OXA1L, PAM16, PARL, PDE2A,
PDK4, PDP1, PDSS1, PDSS2, PET100, PET117, PGS1, PHB1, PHB2, PISD, PLSCR3, PNKD, PNPLA8, PPOX, PRKACA, PRODH, PRODH2, PTGES2, PTPMT1, PXMP2, RAB5IF, RDH13, RMND1, ROMO1, RSAD1,
SCO1, SCO2, SCP2, SDHA, SDHB, SDHC, SDHD, SFXN1, SFXN2, SFXN3, SFXN4, SFXN5, SLC25A1, SLC25A10, SLC25A11, SLC25A12, SLC25A13, SLC25A14, SLC25A15, SLC25A16, SLC25A18, SLC25A19, SLC25A20, SLC25A21, SLC25A22,
SLC25A23, SLC25A24, SLC25A25, SLC25A26, SLC25A27, SLC25A28, SLC25A29, SLC25A3, SLC25A30, SLC25A31, SLC25A32, SLC25A33, SLC25A34, SLC25A35, SLC25A36, SLC25A37, SLC25A38, SLC25A39, SLC25A4, SLC25A40, SLC25A41, SLC25A42, SLC25A43, SLC25A44, SLC25A45,
SLC25A47, SLC25A48, SLC25A5, SLC25A51, SLC25A52, SLC25A53, SLC25A6, SLC30A9, SLC8B1, SMDT1, SMIM20, SPG7, SPHK2, SPHKAP, SQOR, STOML2, SURF1, TAMM41, THEM4, TIMM10, TIMM10B, TIMM13, TIMM17A, TIMM17B, TIMM21,
TIMM22, TIMM23, TIMM29, TIMM44, TIMM50, TIMM8A, TIMM8B, TIMM9, TIMMDC1, TMEM11, TMEM126A, TMEM126B, TMEM143, TMEM14C, TMEM177, TMEM186, TMEM65, TMEM70, TTC19, UCP1, UCP2, UCP3, UQCC1, UQCC2, UQCC3,
UQCR10, UQCR11, UQCRB, UQCRC1, UQCRC2, UQCRFS1, UQCRH, UQCRQ, YME1L1

Mitochondrial pathway: Mitochondrial inner membrane
Parent terms: is a MitoCarta3.0 mitochondrial proteome
